Data on one enzyme class from the literature (BRENDA) (part 7 of 7)
Reaction: Specific cleavage of Arg-/-Val bond in plasminogen to form plasmin

Krstic, J.; Obradovic, H.; Jaukovic, A.; Okic-Dordevic, I.; Trivanovic, D.; Kukolj, T.; Mojsilovic, S.; Ilic, V.; Santibanez, J.F.; Bugarski, D. Urokinase type plasminogen activator mediates interleukin-17-induced peripheral blood mesenchymal stem cell motility and transendothelial migration (2015), Biochim. Biophys. Acta, 1853, 431-444.
Organisms: Homo sapiens
Natural substrates and products: plasminogen + H2O -> plasmin + ?
Substrates and products: casein + H2O -> ?
Function: physiological function (the enzyme mediates interleukin-17-induced peripheral blood mesenchymal stem cell motility and transendothelial migration without affecting matrix metalloproteinase expression, detailed overview. Interleukin-17 increases peripheral blood mesenchymal stem cell adhesion to endothelial cells and transendothelial migration, as well as increases the capacity of cell adhesion to fibronectin, in an urokinase-tyype plasminogen activator-dependent fashion)
Expression: up-regulated (interleukin-17 induces enzyme production in peripheral blood mesenchymal stem cells, without affecting matrix metalloproteinase expression)
Source tissue: mesenchymal stem cell; PC-3 cell; peripheral blood
pH optimum: 7.4 (assay at)
Temperature optimum: 37 °C (assay at)

Massey, A.P.; Harley, W.R.; Pasupuleti, N.; Gorin, F.A.; Nantz, M.H. 2-Amidino analogs of glycine-amiloride conjugates: inhibitors of urokinase-type plasminogen activator (2012), Bioorg. Med. Chem. Lett., 22, 2635-2639.
Organisms: Homo sapiens
Natural substrates and products: plasminogen + H2O -> plasmin + ?
Inhibitors (-): 3,5-diamino-N-carbamimidoyl-6-chloropyrazine-2-carboxamide (i.e. amiloride, selectively inhibits the enzyme, but not tissue plasminogen activator or other serine protease members of the trypsin superfamily); 2-amidino analogues of glycine-amiloride conjugates as inhibitors of urokinase-type plasminogen activator, design and synthesis, overview. Substitution of C2-acylguanidine of C5-glycyl-amiloride with amidine and amidoxime groups, respectively. Importance of maintaining C5-hydrophobicity; PAI-1
Function: evolution (the enzyme belongs to the trypsin superfamily of enzymes); metabolism (the urokinase plasminogen activation pathways are comprised of urokinase-type plasminogen activator, its plasmalemmal receptor, and extracellular plasminogen); highly invasive cancers of breast, brain, prostate and lung notably have increased levels of the enzyme, its receptor uPAR, or an endogenous inhibitor protein PAI-1, which correlate with the propensity of a cancer cell type to invade and to disseminate; physiological function (activated extracellular enzyme cleaves plasminogen to plasmin, which initiates an extracellular protease cascade to degrade the extracellular matrix and facilitate cellular processes such as cellular migration, angiogenesis, tissue remodeling, and wound repair)
Localisation: extracellular
Post-translational modification: proteolytic modification (the enzyme is synthesized intracellularly as a single chain, inactive proenzyme, is secreted, binds to its receptor and is activated more than 30fold)

Venkatraj, M.; Messagie, J.; Joossens, J.; Lambeir, A.M.; Haemers, A.; Van der Veken, P.; Augustyns, K. Synthesis and evaluation of non-basic inhibitors of urokinase-type plasminogen activator (uPA) (2012), Bioorg. Med. Chem., 20, 1557-1568.
Organisms: Homo sapiens
Substrates and products: D-Ile-Pro-Arg-4-nitroanilide + H2O -> D-Ile-Pro-Arg + 4-nitroaniline; plasmin + H2O -> ?; pyro-Glu-Pro-Arg-4-nitroanilide + H2O -> pyro-Glu-Pro-Arg + 4-nitroaniline; thrombin + H2O -> ?
Inhibitors (-): 2-([6-[(3'-carbamimidoylbiphenyl-3-yl)oxy]-3,5-difluoro-4-methylpyridin-2-yl]oxy)-4-(dimethylamino)benzoic acid; 2-[(6-[[3'-(aminomethyl)biphenyl-3-yl]oxy]-3,5-difluoropyridin-2-yl)oxy]-4-methylbenzoic acid; 2-[(6-[[5-amino-3'-(aminomethyl)biphenyl-3-yl]oxy]-3,5-difluoropyridin-2-yl)oxy]-4-methylbenzoic acid; 4'-(6-cyano-2-naphthamido)biphenyl-3-carboxylic acid (slight inhibition); 4'-(6-methoxynaphthalene-2-sulfonamido)biphenyl-3-carboxamide (slight inhibition); 4-(2-aminoethoxy)-N-[3-chloro-2-ethoxy-5-(piperidin-1-yl)phenyl]-3,5-dimethylbenzamide; 4-[(E)-(5-oxo-2-phenyl-1,3-oxazol-4(5H)-ylidene)methyl]benzenecarboximidamide; 6-(phenylcarbamoyl)-2-naphthoic acid (slight inhibition); 6-amino-N-phenyl-2-naphthamide (slight inhibition); 6-bromo-N-phenyl-2-naphthamide (slight inhibition); 6-carbamimidoyl-N-(3,5-dimethoxyphenyl)-2-naphthamide; 6-carbamimidoyl-N-phenyl-2-naphthamide; 6-cyano-N-(3'-methoxybiphenyl-4-yl)-2-naphthamide; 6-cyano-N-(3,5-dimethoxyphenyl)-2-naphthamide; 6-cyano-N-phenylnaphthalene-2-carboxamide (slight inhibition); 6-methoxy-N-(3'-(trifluoromethyl)biphenyl-4-yl)-2-naphthamide; 6-methoxy-N-(3'-(trifluoromethyl)biphenyl-4-yl)naphthalene-2-sulfonamide; 6-methoxy-N-(3'-methoxybiphenyl-4-yl)-2-naphthamide; 6-methoxy-N-(3'-methoxybiphenyl-4-yl)naphthalene-2-sulfonamide; 6-methoxy-N-(3'-nitrobiphenyl-4-yl)-2-naphthamide; 6-methoxy-N-(3'-nitrobiphenyl-4-yl)naphthalene-2-sulfonamide; 6-methoxy-N-(4'-methoxybiphenyl-4-yl)-2-naphthamide; 6-methoxy-N-(4'-methoxybiphenyl-4-yl)naphthalene-2-sulfonamide; 6-methoxy-N-phenyl-2-naphthamide (slight inhibition); bis[(phenylamino)acetyl] [2-(4-carbamimidamidophenyl)-1-[(methoxycarbonyl)amino]ethyl]phosphonate; diphenyl [2-(4-carbamimidamidophenyl)-1-[(methoxycarbonyl)amino]ethyl]phosphonate; ethyl 4-(3-carbamimidoyl-N-[[2,4,6-tri(propan-2-yl)phenyl]sulfonyl]-L-phenylalanyl)piperazine-1-carboxylate; methyl 4'-(2-naphthamido)biphenyl-3-carboxylate; methyl 4'-(6-amino-2-naphthamido)biphenyl-3-carboxylate; methyl 4'-(6-bromo-2-naphthamido)biphenyl-3-carboxylate; methyl 4'-(6-carbamoyl-2-naphthamido)biphenyl-3-carboxylate; methyl 4'-(6-chloro-2-naphthamido)biphenyl-3-carboxylate; methyl 4'-(6-cyano-2-naphthamido)biphenyl-3-carboxylate; methyl 4'-(6-methoxy-2-naphthamido)biphenyl-3-carboxylate; methyl 4'-(6-methoxynaphthalene-2-sulfonamido)biphenyl-3-carboxylate; methyl 4'-(6-methoxynaphthalene-2-sulfonamido)biphenyl-4-carboxylate; methyl 4'-(naphthalene-2-sulfonamido)biphenyl-3-carboxylate; methyl 4'-(naphthalene-2-sulfonamido)biphenyl-4-carboxylate; methyl 6-(3'-(methoxycarbonyl)biphenyl-4-ylcarbamoyl)-2-naphthoate; methyl 6-(phenylcarbamoyl)-2-naphthoate (slight inhibition); synthesis and evaluation of a series of naphthamide and naphthalene sulfonamides as enzyme inhibitors containing non-basic groups as substitute for amidine or guanidine groups, overview; N-(2,4'-dimethoxybiphenyl-4-yl)-6-methoxynaphthalene-2-sulfonamide; N-(2,4-dimethoxybiphenyl-4-yl)-6-methoxy-2-naphthamide (slight inhibition); N-(3',4'-dimethoxybiphenyl-4-yl)-6-methoxy-2-naphthamide; N-(3',4'-dimethoxybiphenyl-4-yl)-6-methoxynaphthalene-2-sulfonamide; N-(3'-aminobiphenyl-4-yl)-6-methoxynaphthalene-2-sulfonamide; N-(3'-chlorobiphenyl-4-yl)-6-methoxynaphthalene-2-sulfonamide (slight inhibition); N-(3'-fluorobiphenyl-4-yl)-6-methoxynaphthalene-2-sulfonamide (slight inhibition); N-(3'-methoxybiphenyl-4-yl)-2-naphthamide; N-(3'-methoxybiphenyl-4-yl)naphthalene-2-sulfonamide; N-(4-(aminomethyl)phenyl)-6-carbamimidoyl-2-naphthamide trifluoro acetate; N-(benzylsulfonyl)-D-seryl-N-(4-carbamimidoylbenzyl)-L-alaninamide; N-(biphenyl-4-yl)-6-methoxynaphthalene-2-sulfonamide; N-phenyl-2-naphthamide (slight inhibition); N2-(2,4'-dimethoxybiphenyl-4-yl)naphthalene-2,6-dicarboxamide; N2-(3'-(trifluoromethyl)biphenyl-4-yl)naphthalene-2,6-dicarboxamide; N2-(3'-methoxybiphenyl-4-yl)naphthalene-2,6-dicarboxamide; N2-(3,5-dimethoxyphenyl)naphthalene-2,6-dicarboxamide; N2-(3-chlorobiphenyl-4-yl)naphthalene-2,6-dicarboxamide
Inhibitors (-): N2-(4-(aminomethyl)phenyl)naphthalene-2,6-dicarboxamide trifluoroacetate; N2-phenylnaphthalene-2,6-dicarboxamide
Ki: 0.0000077 mM for N-(benzylsulfonyl)-D-seryl-N-(4-carbamimidoylbenzyl)-L-alaninamide (pH 8.8, 37°C); 0.00004 mM for N-(4-(aminomethyl)phenyl)-6-carbamimidoyl-2-naphthamide trifluoro acetate (pH 8.8, 37°C); 0.000139 mM for 6-carbamimidoyl-N-(3,5-dimethoxyphenyl)-2-naphthamide (pH 8.8, 37°C); 0.00041 mM for ethyl 4-(3-carbamimidoyl-N-[[2,4,6-tri(propan-2-yl)phenyl]sulfonyl]-L-phenylalanyl)piperazine-1-carboxylate (pH 8.8, 37°C); 0.000631 mM for 6-carbamimidoyl-N-phenyl-2-naphthamide (pH 8.8, 37°C)
IC50: 0.0000031 mM for diphenyl [2-(4-carbamimidamidophenyl)-1-[(methoxycarbonyl)amino]ethyl]phosphonate (pH 8.8, 37°C); 0.0000034 mM for bis[(phenylamino)acetyl] [2-(4-carbamimidamidophenyl)-1-[(methoxycarbonyl)amino]ethyl]phosphonate (pH 8.8, 37°C); 0.000039 mM for 2-[(6-[[5-amino-3'-(aminomethyl)biphenyl-3-yl]oxy]-3,5-difluoropyridin-2-yl)oxy]-4-methylbenzoic acid (pH 8.8, 37°C); 0.000072 mM for 4-(2-aminoethoxy)-N-[3-chloro-2-ethoxy-5-(piperidin-1-yl)phenyl]-3,5-dimethylbenzamide (pH 8.8, 37°C); 0.000098 mM for 2-([6-[(3'-carbamimidoylbiphenyl-3-yl)oxy]-3,5-difluoro-4-methylpyridin-2-yl]oxy)-4-(dimethylamino)benzoic acid (pH 8.8, 37°C); 0.0002 mM for 4-[(E)-(5-oxo-2-phenyl-1,3-oxazol-4(5H)-ylidene)methyl]benzenecarboximidamide (pH 8.8, 37°C); 0.00024 mM for 2-[(6-[[3'-(aminomethyl)biphenyl-3-yl]oxy]-3,5-difluoropyridin-2-yl)oxy]-4-methylbenzoic acid (pH 8.8, 37°C); 0.0012 mM for N-(4-(aminomethyl)phenyl)-6-carbamimidoyl-2-naphthamide trifluoro acetate (pH 8.8, 37°C); 0.0021 mM for 6-methoxy-N-(3'-(trifluoromethyl)biphenyl-4-yl)-2-naphthamide (pH 8.8, 37°C); 0.0024 mM for N2-(3'-(trifluoromethyl)biphenyl-4-yl)naphthalene-2,6-dicarboxamide (pH 8.8, 37°C); 0.0026 mM for 6-carbamimidoyl-N-(3,5-dimethoxyphenyl)-2-naphthamide (pH 8.8, 37°C); 0.0026 mM for 6-methoxy-N-(3'-nitrobiphenyl-4-yl)-2-naphthamide (pH 8.8, 37°C); 0.0028 mM for methyl 4'-(6-methoxynaphthalene-2-sulfonamido)biphenyl-3-carboxylate (pH 8.8, 37°C); 0.0029 mM for N2-(3'-methoxybiphenyl-4-yl)naphthalene-2,6-dicarboxamide (pH 8.8, 37°C); 0.0036 mM for methyl 4'-(6-carbamoyl-2-naphthamido)biphenyl-3-carboxylate (pH 8.8, 37°C); 0.004 mM for methyl 4'-(6-methoxy-2-naphthamido)biphenyl-3-carboxylate (pH 8.8, 37°C); 0.004 mM for 6-methoxy-N-(3'-methoxybiphenyl-4-yl)-2-naphthamide (pH 8.8, 37°C); 0.0041 mM for 6-methoxy-N-(3'-(trifluoromethyl)biphenyl-4-yl)naphthalene-2-sulfonamide (pH 8.8, 37°C); 0.0064 mM for N2-(2,4'-dimethoxybiphenyl-4-yl)naphthalene-2,6-dicarboxamide (pH 8.8, 37°C); 0.0069 mM for 6-methoxy-N-(3'-nitrobiphenyl-4-yl)naphthalene-2-sulfonamide (pH 8.8, 37°C); 0.007 mM for methyl 4'-(6-chloro-2-naphthamido)biphenyl-3-carboxylate (pH 8.8, 37°C); 0.008 mM for N-(3',4'-dimethoxybiphenyl-4-yl)-6-methoxynaphthalene-2-sulfonamide (pH 8.8, 37°C); 0.008 mM for N-(2,4'-dimethoxybiphenyl-4-yl)-6-methoxynaphthalene-2-sulfonamide (pH 8.8, 37°C); 0.0081 mM for N2-(3-chlorobiphenyl-4-yl)naphthalene-2,6-dicarboxamide (pH 8.8, 37°C); 0.009 mM for methyl 4'-(6-cyano-2-naphthamido)biphenyl-3-carboxylate (pH 8.8, 37°C); 0.0098 mM for N-(3'-methoxybiphenyl-4-yl)-2-naphthamide (pH 8.8, 37°C); 0.0098 mM for methyl 4'-(naphthalene-2-sulfonamido)biphenyl-4-carboxylate (pH 8.8, 37°C); 0.011 mM for methyl 4'-(6-bromo-2-naphthamido)biphenyl-3-carboxylate (pH 8.8, 37°C); 0.012 mM for 6-methoxy-N-(4'-methoxybiphenyl-4-yl)-2-naphthamide (pH 8.8, 37°C); 0.013 mM for 6-carbamimidoyl-N-phenyl-2-naphthamide (pH 8.8, 37°C); 0.014 mM for methyl 6-(3'-(methoxycarbonyl)biphenyl-4-ylcarbamoyl)-2-naphthoate (pH 8.8, 37°C); 0.015 mM for N2-phenylnaphthalene-2,6-dicarboxamide (pH 8.8, 37°C); 0.016 mM for methyl 4'-(2-naphthamido)biphenyl-3-carboxylate (pH 8.8, 37°C); 0.016 mM for methyl 4'-(naphthalene-2-sulfonamido)biphenyl-3-carboxylate (pH 8.8, 37°C); 0.016 mM for methyl 4'-(6-methoxynaphthalene-2-sulfonamido)biphenyl-4-carboxylate (pH 8.8, 37°C); 0.019 mM for 6-methoxy-N-(3'-methoxybiphenyl-4-yl)naphthalene-2-sulfonamide (pH 8.8, 37°C); 0.02 mM for 6-cyano-N-(3'-methoxybiphenyl-4-yl)-2-naphthamide (pH 8.8, 37°C); 0.023 mM for 6-methoxy-N-(4'-methoxybiphenyl-4-yl)naphthalene-2-sulfonamide (pH 8.8, 37°C); 0.03 mM for N2-(3,5-dimethoxyphenyl)naphthalene-2,6-dicarboxamide (pH 8.8, 37°C); 0.031 mM for N-(3',4'-dimethoxybiphenyl-4-yl)-6-methoxy-2-naphthamide (pH 8.8, 37°C); 0.031 mM for methyl 4'-(6-amino-2-naphthamido)biphenyl-3-carboxylate (pH 8.8, 37°C); 0.031 mM for N-(3'-methoxybiphenyl-4-yl)naphthalene-2-sulfonamide (pH 8.8, 37°C); 0.031 mM for N-(biphenyl-4-yl)-6-methoxynaphthalene-2-sulfonamide (pH 8.8, 37°C)
IC50: 0.045 mM for N2-(4-(aminomethyl)phenyl)naphthalene-2,6-dicarboxamide trifluoroacetate (pH 8.8, 37°C); 0.062 mM for N-(3'-aminobiphenyl-4-yl)-6-methoxynaphthalene-2-sulfonamide (pH 8.8, 37°C)
pH optimum: 8.8 (assay at)
Temperature optimum: 37 °C (assay at)

Jiang, L.; Zhao, B.; Xu, P.; Soerensen, H.P.; Jensen, J.K.; Christensen, A.; Hosseini, M.; Nielsen, N.C.; Jensen, K.J.; Andreasen, P.A.; Huang, M. Distinctive binding modes and inhibitory mechanisms of two peptidic inhibitors of urokinase-type plasminogen activator with isomeric P1 residues (2015), Int. J. Biochem. Cell Biol., 62, 88-92.
Organisms: Homo sapiens, Mus musculus
Inhibitors (-): 3-(1-carbamimidoylpiperidin-3-yl)-L-alanine [Homo sapiens, Mus musculus]; 3-(1-carbamimidoylpiperidin-4-yl)-L-alanine [Homo sapiens, Mus musculus]; mupain-1 (i.e. CPAYSRYLDC) [Homo sapiens, Mus musculus]
Ki: inhibition kinetics of mupain variants, overview [Mus musculus, Homo sapiens]; 0.00248 mM for 3-(1-carbamimidoylpiperidin-4-yl)-L-alanine (pH 7.4, 37°C, enzyme mutant H99Y) [Homo sapiens]; 0.0065 mM for 3-(1-carbamimidoylpiperidin-3-yl)-L-alanine (pH 7.4, 37°C, wild-type enzyme) [Mus musculus]; 0.045 mM for 3-(1-carbamimidoylpiperidin-4-yl)-L-alanine (pH 7.4, 37°C, wild-type enzyme) [Mus musculus]; 0.219 mM for 3-(1-carbamimidoylpiperidin-3-yl)-L-alanine (pH 7.4, 37°C, enzyme mutant H99Y) [Homo sapiens]
Function: the enzyme's catalytic domain comprises residues 159-411 [Mus musculus, Homo sapiens]
Variants: H99Y (site-directed mutagenesis, structure analysis with bound inhibitors) [Homo sapiens]
pH optimum: 7.4 (assay at) [Mus musculus, Homo sapiens]
Temperature optimum: 37 °C (assay at) [Mus musculus, Homo sapiens]
Crystal structure: purified recombinant enzyme mutant H99Y in complex with mupain-1 inhibitor variants, sitting drop vapour diffusion method, equilibrating of protein against a reservoir solution containing 2.0 M ammonium sulfate, 50 mM sodium citrate, pH 4.6, and 5% PEG 400, room temperature, about 3 days, soaking of crystals in 40% PEG 4000, 100 mM Tris-HCl, pH 7.4 containing 1 mM mupain ligand variant, X-ray diffraction structure determination and analysis at 1.6 A resolution [Homo sapiens]
Cloning: recombinant expression of mutant enzyme [Homo sapiens]; recombinant expression of wild-type enzyme [Mus musculus]
Purification: recombinant mutant enzyme by dialysis and ultrafiltration [Homo sapiens]; recombinant wild-type enzyme by dialysis and ultrafiltration [Mus musculus]

Ji, H.L.; Zhao, R.; Komissarov, A.A.; Chang, Y.; Liu, Y.; Matthay, M.A. Proteolytic regulation of epithelial sodium channels by urokinase plasminogen activator: cutting edge and cleavage sites (2015), J. Biol. Chem., 290, 5241-5255.
Organisms: Homo sapiens
Substrates and products: epithelial sodium channel gamma subunit + H2O of Xenopus laevis ocytes, activation by proteolytic cleavage at 177GR-/-KR180; products: (not stated); no activity with the epithelial sodium channel alpha subunit, the enzyme shows amidolytic activity with fluorogenic substrate Pefafluor uPA; products: (not stated)
Inhibitors (-): plasminogen activator inhibitor 1 PAI-1, complete inhibition, elevated inhibitor specifically inactivates pulmonary urokinase-type plasminogen activator and tissue.type plasminogen activator, EC 3.4.21.68
Function: physiological function activation of alphabetagamma-epithelial sodium channel specifically by the enzyme may contribute to fluid clearance under physiological conditions and in injured tissues, multifaceted mechanisms for enzyme-mediated up-regulation of the epithelial sodium channel, which form the cellular and molecular rational for the beneficial effects of urokinase in mitigating mortal pulmonary edema and pleural effusions, overview
Source tissue: lung enzyme level is extremely elevated in the edematous fluid of acutely injured lungs and pleurae
Post-translational modification: proteolytic modification single-chain enzyme is converted to the two-chain form by incubation with immobilized plasmin, it can also be cleaved by plasmin at Lys158-Ile159 to produce potent two-chain enzyme accompanied by a conformational change in protein
Variants: three truncation mutants of the N-terminal fragment of the enzyme still activate the epithelial sodium channel; S195A site-directed mutagenesis, the active site mutant is not able to activate the epithelial sodium channel in contrast to the wild-type enzyme
Subunits: x * 54000, SDS-PAGE
Molecular weight: 54000 x * 54000, SDS-PAGE
Temperature optimum: 37 assay at
pH Optimum: 7.4 assay at

Fleetwood, A.J.; Achuthan, A.; Schultz, H.; Nansen, A.; Almholt, K.; Usher, P.; Hamilton, J.A. Urokinase plasminogen activator is a central regulator of macrophage three-dimensional invasion, matrix degradation, and adhesion (2014), J. Immunol., 192, 3540-3547.
Organisms: Mus musculus, Mus musculus C57BL/6
Function: malfunction (macrophage adhesion to vitronectin is blocked by plasminogen activator inhibitor-1, which is also able to enhance in turn the two-dimensional migration on this matrix protein) [Mus musculus]; physiological function (urokinase plasminogen activator and its receptor coordinate a plasmin-mediated proteolytic cascade that is implicated in cell adhesion, cell motility, and matrix breakdown, for example, during inflammation. The enzyme is a central regulator of macrophage three-dimensional invasion, matrix degradation, and adhesion. Macrophage adhesion to vitronectin is enhanced by the enzyme. The enzyme's proteolytic activity is required for optimal macrophage three-dimensional invasion through a matrix barrier) [Mus musculus]

Al-Shaer, M.A.; Khanfar, M.A.; Taha, M.O. Discovery of novel urokinase plasminogen activator (uPA) inhibitors using ligand-based modeling and virtual screening followed by in vitro analysis (2014), J. Mol. Model., 20, 2080.
Organisms: Homo sapiens
Substrates and products: L-diglutamyl-glycyl-L-arginine 4-nitroanilide + H2O -> L-diglutamyl-glycyl-L-arginine + 4-nitroaniline
Inhibitors (-): 6-carbamimidoyl-N-phenyl-5,8-dihydronaphthalene-2-carboxamide; 7-methoxy-8-[1-(methylsulfonyl)-1H-pyrazol-4-yl]naphthalene-2-carboximidamide; amiloride; enzyme inhibitor screening, genetic algorithm-based quantitative structure-activity relationship analysis to select the best possible combination of pharmacophoric models and physicochemical descriptors that can explain bioactivity variation within the training inhibitors, overview. At least three binding modes are accessible to ligands within the enzyme binding pocket; N-[4-(aminomethyl)phenyl]-6-carbamimidoyl-4-(pyrimidin-2-ylamino)naphthalene-2-carboxamide; NCI004367; NCI0135766; NCI0144205; NCI0666712
Ki: 0.0000006 mM for N-[4-(aminomethyl)phenyl]-6-carbamimidoyl-4-(pyrimidin-2-ylamino)naphthalene-2-carboxamide (pH 7.4, 37°C); 0.00063 mM for 7-methoxy-8-[1-(methylsulfonyl)-1H-pyrazol-4-yl]naphthalene-2-carboximidamide (pH 7.4, 37°C)
IC50: 0.0063 mM for NCI0135766 (pH 7.4, 37°C); 0.009 mM for NCI0666712 (pH 7.4, 37°C); 0.0113 mM for NCI004367 (pH 7.4, 37°C); 0.0123 mM for amiloride (pH 7.4, 37°C); 0.0284 mM for NCI0144205 (pH 7.4, 37°C)
Function: physiological function (urokinase-type plasminogen activator is a serine protease that is implicated as a key mediator of cellular invasion and tissue remodeling, the enzyme is thought to play a central role in tumor metastasis and angiogenesis)
pH optimum: 7.4 (assay at)
Temperature optimum: 37 °C (assay at)
Application: medicine (inhibition of the enzyme might be beneficial in treating cancer)

Wu, F.; Catano, M.; Echeverry, R.; Torre, E.; Haile, W.B.; An, J.; Chen, C.; Cheng, L.; Nicholson, A.; Tong, F.C.; Park, J.; Yepes, M. Urokinase-type plasminogen activator promotes dendritic spine recovery and improves neurological outcome following ischemic stroke (2014), J. Neurosci., 34, 14219-14232.
Organisms: Mus musculus, Mus musculus E16-E18
Function: malfunction (genetic deficiency of enzyme or urokinase plasminogen activator receptor abrogates functional recovery after acute ischemic stroke) [Mus musculus]; physiological function (urokinase-type plasminogen activator is a serine proteinase that plays a central role in tissue remodeling via binding to the urokinase plasminogen activator receptor and promotes dendritic spine recovery and improves neurological outcome following ischemic stroke. The enzyme does not have an effect on ischemia- or hypoxia-induced neuronal death. The excitotoxic injury induces the clustering of enzyme receptor in dendritic varicosities, and the binding of the enzyme and its receptor promotes the reorganization of the actin cytoskeleton and re-emergence of dendritic filopodia from enzyme receptor-enriched varicosities mediated by Rac-regulated profilin expression and cofilin phosphorylation) [Mus musculus]
Source tissue: neuron (cerebral cortical, release of enzyme during the recovery phase from ischemic stroke in vivo or hypoxia in vitro) [Mus musculus]

Asuthkar, S.; Stepanova, V.; Lebedeva, T.; Holterman, A.L.; Estes, N.; Cines, D.B.; Rao, J.S.; Gondi, C.S. Multifunctional roles of urokinase plasminogen activator (uPA) in cancer stemness and chemoresistance of pancreatic cancer (2013), Mol. Biol. Cell, 24, 2620-2632.
Organisms: Homo sapiens
Function: malfunction (suppression of uPA retards development of pancreatic cancer in nude mice and increases sensitization to gemcitabine); metabolism (a poor prognosis of pancreatic ductal adenocarcinoma is correlated with increased expression of urokinase plasminogen activator); physiological function (role of the enzyme in pancreatic ductal adenocarcinoma cancer stem cells, a large fraction of these side population cells are CD44 and CD24 positive, are gemcitabine resistant, possess sphere-forming ability, and exhibit increased tumorigenicity. The enzyme interacts directly with transcription factors LIM homeobox-2 (Lhx2), homeobox transcription factor A5 (HOXA5), and Hey to possibly promote cancer stemness. The enzyme regulates Lhx2 expression by suppressing expression of miR-124 and p53 expression by repressing its promoter by inactivating HOXA5. Regulation of gene transcription by the enzyme contributes to cancer stemness and clinical lethality)
Localisation: extracellular
Source tissue: MiaPaCa-2 cell; PANC-1 cell; serum

Zha, X.; Diaz, R.; Franco, J.J.; Sanchez, V.F.; Fasoli, E.; Barletta, G.; Carvajal, A.; Bansal, V. Inhibitors of urokinase type plasminogen activator and cytostatic activity from crude plants extracts (2013), Molecules, 18, 8945-8958.
Organisms: Homo sapiens
Inhibitors (-): extracts of tropical plants show enzyme inhibition activity, e.g. extracts from Croton lucidus, Erythroxylum aerolatum, Tabebuia heterophylla, Lantana camara, Cananga odorata, and Amyris elemifera. Extracts from leaves of Croton lucidus, a small shrub in the Euphorbiaceae family, typically growing in the limestone hills, coastal forests in the subtropical dry forest life zone in southwestern Puerto Rico, show presence of a strong enzyme inhibitory activity, comparison of extract from petroleum ether, chloroform, ethyl acetate and n-butanol, overview. The chloroform extract shows the highest inhibitory potency with 74% inhibition and an IC50 value of 0.00352 mg/ml. Analysis of the cytostatic activity of the extracts on PaCa-2 cells, highest cytotxic effct by choroform, lowest by n-butanol extract
Function: physiological function (the enzyme plays an important role in the processes of tumor cell metastasis, aortic aneurysm, and multiple sclerosis)
Localisation: extracellular
Source tissue: commercial preparation; urine
Temperature optimum: 37 °C (assay at)

Meznarich, J.; Malchodi, L.; Helterline, D.; Ramsey, S.A.; Bertko, K.; Plummer, T.; Plawman, A.; Gold, E.; Stempien-Otero, A. Urokinase plasminogen activator induces pro-fibrotic/m2 phenotype in murine cardiac macrophages (2013), PLoS ONE, 8, e57837.
Organisms: Mus musculus
Function: malfunction (overexpression of urokinase plasminogen activator in macrophages induces spontaneous macrophage accumulation and fibrosis specific to the heart in mice); physiological function (urokinase plasminogen activator induces pro-fibrotic/m2 phenotype in murine cardiac macrophages, overview. The phenotype is adopted after migration of the macrophages to the heart. Elevation of the pro-inflammatory cytokine interleukin-6 in hearts of transgenic mice overexpressing the enzyme, interleukin-6 is not a major effector of the enzyme-induced cardiac fibrosis)
Cloning: overexpression of urokinase plasminogen activator in macrophages, elevation of the pro-inflammatory cytokine interleukin-6 in hearts of transgenic mice, interleukin-6 is not a major effector of the enzyme-induced cardiac fibrosis, transcriptome analysis, overview

Sanderson-Smith, M.L.; Zhang, Y.; Ly, D.; Donahue, D.; Hollands, A.; Nizet, V.; Ranson, M.; Ploplis, V.A.; Walker, M.J.; Castellino, F.J. A key role for the urokinase plasminogen activator (uPA) in invasive Group A streptococcal infection (2013), PLoS Pathog., 9, e1003469.
Organisms: Homo sapiens
Natural substrates and products: plasminogen + H2O -> plasmin + ?
Function: malfunction (both C57/black 6J, and AlbPLG1 mice expressing the human plasminogen transgene, are significantly more susceptible to invasive Group A Streptococcus strain 5448 disease than enzyme-deficient uPA-/- mice. The observed decrease in virulence in uPA-/- mice correlates directly with a decrease in bacterial dissemination and reduced cell surface plasmin accumulation by Group A Streptococci); physiological function (the enzyme is primarily involved in cell-associated plasminogen activation. Urokinase-type plasminogen activator contributes to plasmin recruitment and subsequent invasive disease initiation by invasive Group A streptococci in vivo, it hhas a key role in cell surface plasmin acquisition and bacterial dissemination in invasive Group A streptococcus disease)
Localisation: extracellular
Source tissue: plasma
Post-translational modification: proteolytic modification (activation of enzyme zymogen. Group A Streptococci are able to mediate a significant increase in the activation of zymogen pro-enzyme in human plasma. The zymogen pro-uPA can be activated by a variety of proteases, including plasmin)
Variants: generation of strain AlbPLG1/uPA-/- enzyme-deficient mice

Jendroszek, A.; Madsen, J.; Chana-Munoz, A.; Dupont, D.; Christensen, A.; Panitz, F.; Fuechtbauer, E.; Lovell, S.; Jensen, J. Biochemical and structural analyses suggest that plasminogen activators coevolved with their cognate protein substrates and inhibitors (2019), J. Biol. Chem., 294, 3794-3805 .
Organisms: Homo sapiens
Inhibitors (-): human PAI-1 (human plasminogen activator inhibitor-1, complex structure of uPA:PAI-1 Michaelis complex, interaction analysis, the S3-pocket-lining residues of uPA and the P3 residue of both PAI-1 and plasminogen form numerous polar interactions in the human uPA:PAI-1 Michaelis complex, overview); although the interaction areas between protease-substrate and protease-inhibitor are shared, the two interactions are mechanistically different. Species specificity of the reaction of PAI-1 and uPA. Analysis of interaction kinetics of the wild-type and mutant human enzymes with human and zebrafish plasminogen activator inhibitor-1 and of the zebrafish wild-type and mutant enzyme with both inhibitors, overview
KM: kinetics
Function: evolution (biochemical and structural analyses suggest that plasminogen activators coevolved with their cognate protein substrates and inhibitors. The binding interfaces of uPA:plasminogen and uPA:PAI-1 may have coevolved to maintain tight interactions); although the interaction areas between protease-substrate and protease-inhibitor are shared, the two interactions are mechanistically different
Variants: L97bG/H99Y/S195A/R217E (site-directed mutagenesis, the mutant shows altered interaction with human plasminogen activator inhibitor-1 compare to wild-type); L97bG/S195A (site-directed mutagenesis, the mutant shows altered interaction with human plasminogen activator inhibitor-1 compare to wild-type); L97bG/S195A/R217E (site-directed mutagenesis, the mutant shows altered interaction with human plasminogen activator inhibitor-1 compare to wild-type); analysis of interaction kinetics of the wild-type and mutant human enzymes with human and zebrafish plasminogen activator inhibitor-1 and of the zebrafish wild-type and mutant enzyme with both inhibitors, overview; S195A (site-directed mutagenesis, the mutant shows altered interaction with human plasminogen activator inhibitor-1 compare to wild-type); S195A/R217E (site-directed mutagenesis, the mutant shows altered interaction with human plasminogen activator inhibitor-1 compare to wild-type)

Enzyme: EC 3.4.21.73: u-Plasminogen activator.
Krstic 2015, Protein: PLAU (P00749)
Krstic 2015, Names used: uPA; urokinase type plasminogen activator
Massey 2012, Protein: PLAU (P00749)
Massey 2012, Names used: uPA; Urokinase-type plasminogen activator
Venkatraj 2012, Protein: PLAU (P00749)
Venkatraj 2012, Names used: uPA; Urokinase-type plasminogen activator
Jiang 2015, Names used: uPA [Mus musculus, Homo sapiens]; Urokinase-type plasminogen activator [Mus musculus, Homo sapiens]
Ji 2015, Names used: uPA; Urokinase plasminogen activator
Fleetwood 2014, Names used: uPA [Mus musculus]; Urokinase plasminogen activator [Mus musculus]
Al-Shaer 2014, Protein: PLAU (P00749)
Al-Shaer 2014, Names used: uPA; Urokinase plasminogen activator
Wu 2014, Names used: uPA [Mus musculus]; Urokinase-type plasminogen activator [Mus musculus]
Asuthkar 2013, Protein: PLAU (P00749)
Asuthkar 2013, Names used: uPA; Urokinase plasminogen activator
Zha 2013, Protein: PLAU (P00749)
Zha 2013, Names used: uPA; urokinase type plasminogen activator
Meznarich 2013, Names used: uPA; Urokinase plasminogen activator
Sanderson-Smith 2013, Protein: PLAU (P00749)
Sanderson-Smith 2013, Names used: uPA; Urokinase-type plasminogen activator
Jendroszek 2019, Protein: PLAU (P00749)
Jendroszek 2019, Names used: uPA